TORC1-directed endocytosis
TOR signaling regulates GPCR levels on the plasma membrane and suppresses the Saccharomyces cerevisiae mating pathway. Nicholas R. Leclerc, et al. J Biol Chem. 2025 Oct;301(10). PMC12547020, F11

Proposed mechanism of TORC1-directed endocytosis. In nutrient-deprived conditions or during rapamycin-mediated inhibition, TORC1 is repressed, leading, through an unknown pathway, to the TORC2-directed activation of Ypk1. Active Ypk1 facilitates α-arrestin–directed CME of Ste2, which ultimately traffics to the vacuole. During the pheromone response, TORC2 is also required for endocytosis, after which Atg8 promotes trafficking of the receptor to the lumen of the vacuole. CME, clathrin-mediated endocytosis; mEnvy, monomeric Envy; TORC, target of rapamycin complex

Automatic matches of the figure's words to Homo sapiens gene names (unchecked): PTBP3, CRTC2, CRTC1, GABARAPL2, GABARAPL1
